PPP2R1A: innate immunity interactions
Curated in InnateDB. Organism: Homo sapiens.

Complex of 3 interactors (physical association). coimmunoprecipitation, epithelial cell, embryonic kidney cell line, PMID 11278485
NDUFAF1 physically interacts with PPP2R1A (physical interaction). tandem affinity purification, kidney cell line, PMID 17344420
PPP2CA interacts with PPP2R1A (physical association). anti tag coimmunoprecipitation, kidney cell line, PMID 16769727; comigration in non denaturing gel electrophoresis, PMID 17529992; pull down, PMID 12370081; coimmunoprecipitation, PMID 12370081; anti tag coimmunoprecipitation, PMID 19915589
ZNF114 interacts with PPP2R1A (physical association). anti tag coimmunoprecipitation, epithelial cell, embryonic kidney cell line, PMID 26186194
ZNF219 interacts with PPP2R1A (physical association). anti tag coimmunoprecipitation, epithelial cell, embryonic kidney cell line, PMID 26186194